# ZBTB7B (zinc finger and BTB domain containing 7B)

Organism: Homo sapiens
Source: OmniPath curated transcription factor targets

Targets, with the resources that list them (2):
- COL1A1 (collagen type I alpha 1 chain): CollecTRI, DoRothEA, ExTRI, HTRI, HTRIdb; PMID 17698844
- CDCP1 (CUB domain containing protein 1): CollecTRI, DoRothEA, HTRI, HTRIdb; PMID 16926850
